MNXR193828: reaction in the MetaNetX namespace

Reaction: S-adenosyl-L-homocysteine + a dimethylarsenite-[arsenite methyltransferase] + H(+) + an oxidized thioredoxin = a methylarsenite-[arsenite methyltransferase] + S-adenosyl-L-methionine + a reduced thioredoxin
Mass and charge balanced.
Compounds:
- S-adenosyl-L-homocysteine (MNXM1102167; chebi:57856), C14H20N6O5S, charge 0, SMILES NC1=NC=NC2=C1N=CN2[C@@H]1O[C@H](CSCC[C@H]([NH3+])C(=O)[O-])[C@@H](O)[C@H]1O
- a dimethylarsenite-[arsenite methyltransferase] (MNXM1134297; metacycM:Dimethylarsenite-Arsenite-Methyltranferase), C11H20AsN3O6S3*6, charge 0, SMILES [*]N[C@@H](CS)C(=O)O[*].[*]N[C@@H](CS)C(=O)O[*].[*]N[C@@H](CS[As](C)C)C(=O)O[*]
- H(+) (MNXM1; mnx:PROTON), H, charge 1, SMILES [H+]
- an oxidized thioredoxin (MNXM729078; metacycM:Ox-Thioredoxin), C10H12N4O4S2*4, charge 0, SMILES [*]NC1CSSCC(C([*])=O)NC(=O)C([*])NC(=O)C([*])NC1=O
- a methylarsenite-[arsenite methyltransferase] (MNXM1134513; metacycM:Methylarsenite-Arsenite-Methyltranferase), C10H16AsN3O6S3*6, charge 0, SMILES [*]N[C@@H](CS)C(=O)O[*].[*]N[C@@H](CS[As](C)SC[C@H](N[*])C(=O)O[*])C(=O)O[*]
- S-adenosyl-L-methionine (MNXM1363767; chebi:59789), C15H23N6O5S, charge 1, SMILES C[S+](CC[C@H]([NH3+])C(=O)[O-])C[C@H]1O[C@@H](N2C=NC3=C2N=CN=C3N)[C@H](O)[C@@H]1O
- a reduced thioredoxin (MNXM741335; metacycM:Red-Thioredoxin), C10H14N4O4S2*4, charge 0, SMILES [*]NC(CS)C(=O)NC([*])C(=O)NC([*])C(=O)NC(CS)C([*])=O

The same reaction in each source database:
- MetaCyc RXN-22334: S-adenosyl-L-methionine + a methylarsenite-[arsenite methyltransferase] + a reduced thioredoxin => S-adenosyl-L-homocysteine + a dimethylarsenite-[arsenite methyltransferase] + an oxidized thioredoxin + H+
